Jph1 (MGI:MGI:1891495)
GO-CAM causal activity model. Organism: Mus musculus.

Annotated activities:
- Jph1 acts causally upstream of or within muscle organ development [mutant phenotype: PMID 12135771]
- Jph1 has structural constituent of muscle [mutant phenotype: PMID 12135771]
Other statements:
- Jph1 (located in Z disc) [direct assay: PMID 12135771]
- Jph1 (located in sarcoplasmic reticulum) [author statement supported by traceable reference: PMID 12135771]